Pathway figure: RASAL2-mediated hippo signaling pathway
Paper: RASAL2 promotes tumor progression through LATS2/YAP1 axis of hippo signaling pathway in colorectal cancer. Yi Pan, et al. Mol Cancer. 2018;17:102. PMC6057036, F7
Automatic matches of the figure's words to Homo sapiens gene names (unchecked): LATS1, LATS2, YAP1, RASAL2, CCND1

Caption: Outline of RASAL2-mediated hippo signaling pathway in CRC. RASAL2 showed high expression in CRC and targeted LATS2/YAP1 axis. This led to YAP1 dephosphorylation and nuclear translocation, thus preventing YAP1 from ubiquitination in the cytoplasm and functioning as a transcriptional co-activator to stimulate expression of pro-proliferation genes like CCND1 in CRC
